A biochemical reaction

[Equation]
Melibiose + H2O <=> D-Galactose + D-Glucose

[Compounds]
* H2O (C00001, H2O)
* D-Glucose (C00031, C6H12O6)
* D-Galactose (C00124, C6H12O6)
* Melibiose (C05402, C12H22O11)

[Substrate-product pairs]
* D-Glucose / Melibiose (RC00059)
* D-Galactose / Melibiose (RC00451)

[Pathways]
* Galactose metabolism (map00052)
* Metabolic pathways (map01100)

This reaction is melibiose galactohydrolase.
KEGG reaction R01101

[Enzymes]
* alpha-galactosidase (EC 3.2.1.22)

[Orthologs]
* alpha-galactosidase (GLA, K01189): human GLA
* alpha-galactosidase (melA, K07406): E. coli melA
* alpha-galactosidase (galA, rafA, K07407): Arabidopsis AT3G56310, AGAL2, AGAL1

[Comment]
* Same as: R06091

[Cross-references]
* RHEA: 28666
